MNXR196273: GDP-mannose:D-Glc-beta-(1->4)-Glc-alpha-1-diphospho-ditrans,octacis-undecaprenol 3-alpha-mannosyltransferase

Reaction: GDP (MNXM1103285) + alpha-D-Man-(1->3)-beta-D-Glc-(1->4)-alpha-D-Glc-1-di-trans,octa-cis-undecaprenyl diphosphate (MNXM1371509) + H(+) (MNXM1) = GDP-alpha-D-mannose (MNXM1104188) + beta-D-Glc-(1->4)-alpha-D-Glc-di-trans,octa-cis-undecaprenyl diphosphate (MNXM1370288)
Mass and charge balanced.
Compounds:
- GDP (MNXM1103285; chebi:58189), C10H12N5O11P2, charge -3, SMILES NC1=NC2=C(N=CN2[C@@H]2O[C@H](COP(=O)([O-])OP(=O)([O-])[O-])[C@@H](O)[C@H]2O)C(=O)N1
- alpha-D-Man-(1->3)-beta-D-Glc-(1->4)-alpha-D-Glc-1-di-trans,octa-cis-undecaprenyl diphosphate (MNXM1371509; chebi:61252), C73H120O22P2, charge -2, SMILES CC(C)=CCC/C(C)=C/CC/C(C)=C/CC/C(C)=C\CC/C(C)=C\CC/C(C)=C\CC/C(C)=C\CC/C(C)=C\CC/C(C)=C\CC/C(C)=C\CC/C(C)=C\COP(=O)([O-])OP(=O)([O-])O[C@H]1O[C@H](CO)[C@@H](O[C@@H]2O[C@H](CO)[C@@H](O)[C@H](O[C@H]3O[C@H](CO)[C@@H](O)[C@H](O)[C@@H]3O)[C@H]2O)[C@H](O)[C@H]1O
- H(+) (MNXM1; mnx:PROTON), H, charge 1, SMILES [H+]
- GDP-alpha-D-mannose (MNXM1104188; chebi:57527), C16H23N5O16P2, charge -2, SMILES NC1=NC2=C(N=CN2[C@@H]2O[C@H](COP(=O)([O-])OP(=O)([O-])O[C@H]3O[C@H](CO)[C@@H](O)[C@H](O)[C@@H]3O)[C@@H](O)[C@H]2O)C(=O)N1
- beta-D-Glc-(1->4)-alpha-D-Glc-di-trans,octa-cis-undecaprenyl diphosphate (MNXM1370288; chebi:61247), C67H110O17P2, charge -2, SMILES CC(C)=CCC/C(C)=C/CC/C(C)=C/CC/C(C)=C\CC/C(C)=C\CC/C(C)=C\CC/C(C)=C\CC/C(C)=C\CC/C(C)=C\CC/C(C)=C\CC/C(C)=C\COP(=O)([O-])OP(=O)([O-])O[C@H]1O[C@H](CO)[C@@H](O[C@@H]2O[C@H](CO)[C@@H](O)[C@H](O)[C@H]2O)[C@H](O)[C@H]1O
EC numbers: 2.4.1.252 (GDP-mannose:cellobiosyl-diphosphopolyprenol alpha-mannosyltransferase)

The same reaction in each source database:
- Rhea 28310: beta-D-Glc-(1->4)-alpha-D-Glc-di-trans,octa-cis-undecaprenyl diphosphate + GDP-alpha-D-mannose = alpha-D-Man-(1->3)-beta-D-Glc-(1->4)-alpha-D-Glc-1-di-trans,octa-cis-undecaprenyl diphosphate + GDP + H(+)
- ModelSEED rxn16581 (GDP-mannose:D-Glc-beta-(1->4)-Glc-alpha-1-diphospho-ditrans,octacis-undecaprenol 3-alpha-mannosyltransferase; R09733): GDP-mannose + D-Glc-beta-(1->4)-Glc-alpha-1-diphospho-ditrans,octacis-undecaprenol = GDP + D-Man-alpha-(1->3)-D-Glc-beta-(1->4)-D-Glc-alpha-1-diphospho-ditrans,octacis-undecaprenol
